SM synthesis by SGMS1 at the trans-Golgi and reuse of DAG for PA synthesis: enabled by DGKZ (Human)
Organism: Homo sapiens
Type: Gene Ontology causal activity model
Gene products: DGKZ, SGMS1

Activities:
1. sphingomyelin synthase activity, enabled by SGMS1 [direct assay: PMID 14685263]
   N-acylsphingosine (located in Golgi trans cisterna membrane) + 1,2-diacyl-sn-glycero-3-phosphocholine (located in Golgi trans cisterna membrane) => 1,2-diacyl-sn-glycerol (located in Golgi trans cisterna membrane) + sphingomyelin d18:1 (located in Golgi trans cisterna membrane) [PMID 14685263]
   occurs in: Golgi trans cisterna membrane [PMID 30242129]
   part of: sphingomyelin biosynthetic process [PMID 14685263]
2. ATP-dependent diacylglycerol kinase activity, enabled by DGKZ [direct assay: PMID 37166445]
   1,2-diacyl-sn-glycerol (located in Golgi trans cisterna membrane) + ATP(4-) => 1,2-diacyl-sn-glycerol 3-phosphate(2-) + ADP(3-) [PMID 37166445]
   occurs in: cytosol [PMID 22627129]
   part of: phosphatidic acid biosynthetic process [PMID 15544348]